IFNγ signaling
Key event 1819, AOP-Wiki

Level of organisation: Cellular
Upstream events: Immune cell activation
Downstream events: Increase in inflammation

Part of:
- Immune mediated hepatitis (AOP 362, as key event)